Automatic matches of the figure's words to Homo sapiens gene names (unchecked): SQSTM1, ATAD3A, ATG7, ATG3, ATG12, MTOR, RPS6KB2, RHEB, RICTOR, ATG5, BECN1, ULK1

Caption: Regulation of the autophagic pathway by growth factors receptors. Autophagy is activated by nutrient deprivation, growth factor receptors (GF-R), infection, cancer, or other factors. Autophagy can be divided into several steps: (1) Cytoplasmic material is sequestered in a phagophore through the processes of nucleation and elongation of the isolation membrane induced by the autophagy-related protein LC3-II. (2) The edges of the phagophore then fuse to form the autophagosome. (3) The mature autophagosome membrane fuses with a lysosome to form the autolysosome, exposing the cytoplasmic content to lysosomal hydrolases. (4) Finally, proteins are degraded and recycled to the cytosol. The activation of some GF-R, such as the keratinocyte growth factor receptor (KGFR), induces autophagy through upregulation of several proautophagic genes or lipidation of LC3. LC3-II and p62 are important autophagy mediators, represented as red and green circles, respectively. LC3 is cleaved by ATG4 to generate LC3-I. LC3-I is conjugated to phosphatidylethanolamine (PE) by ATG7 and ATG3. The lipidated form of LC3-II attaches to the autophagosome membrane. The mammalian target of rapamycin (mTOR) kinase provides the major inhibitory signal to autophagy in the setting of nutrient abundance; conversely, miR-338 promotes autophagy by inhibiting mTOR. With the exception of miR-338, all microRNAs in the figure are involved in inhibition of autophagy. Pirarubicin (THP), an anticancer anthracycline, induces autophagy through downregulation of miR-34c-5p which upregulates the autophagy-related gene ATG4B. The chemotherapeutic agent paclitaxel interacts with the long noncoding RNA RP11-381N20.2 to induce autophagy. The role of additional microRNAs is indicated in each pathway. Red lines () indicate inhibition and black arrows () indicate activation. Red arrows () represent increase in mRNA.
Paper: The Autophagy Process in Cervical Carcinogenesis: Role of Non-Coding-RNAs, Molecular Mechanisms, and Therapeutic Targets. Alfredo Lagunas-Martínez, et al. Cells. 2022 Apr;11(8):1323. PMC9028856, F1
Pathway figure: Autophagy Process in Cervical Carcinogenesis: Role of Non-Coding-RNAs, Molecular Mechanisms, and Therapeutic Targets
